MNXR169526: N-terminal methionine N(alpha)-acetyltransferase NatC

Reaction: N-terminal L-methionyl-L-tryptophyl-[protein] (MNXM1090537) + acetyl-CoA (MNXM1104266) = N-terminal N(alpha)-acetyl-L-methionyl-L-tryptophyl-[protein] (MNXM1090538) + CoA (MNXM727276)
Not balanced or not checked.
EC numbers: 2.3.1.256 (N-terminal methionine N(alpha)-acetyltransferase NatC)

The same reaction in each source database:
- Rhea 50560: N-terminal L-methionyl-L-tryptophyl-[protein] + acetyl-CoA = N-terminal N(alpha)-acetyl-L-methionyl-L-tryptophyl-[protein] + CoA + H(+)
